Relations between molecules in a Homo sapiens pathway from PathBank.
These relations were computed from reaction records, so a cited paper may support only one of the underlying steps.

fosinopril is used to produce fosinoprilat.

Genes (0): 
Small molecules (2): fosinopril; fosinoprilat

Pathway: Fosinopril Metabolism Pathway